Regulator: 5-Fluoro-8-hydroxy-2-(dipropylamino)tetralin
Type: chemical
Organism: Homo sapiens
Identifier: CID:122187

Targets:
5-Fluoro-8-hydroxy-2-(dipropylamino)tetralin (chemical) down-regulates the activity of HTR1A by chemical inhibition. PMID 9760039